Reaction: L-Leucyl-L-alanine + Phe-Gly-Gly = Phe-Gly-Gly-Leu-Ala + H2O
Not balanced or not checked.
Compounds:
- L-Leucyl-L-alanine (MNXM1371085; sabiorkM:24771), C9H18N2O3, charge 0, SMILES CC(C)CC(N)C(O)=NC(C)C(=O)O
- Phe-Gly-Gly (MNXM729977; chebi:74714), C13H17N3O4, charge 0, SMILES N[C@@H](CC1=CC=CC=C1)C(=O)NCC(=O)NCC(=O)O
- Phe-Gly-Gly-Leu-Ala (MNXM168856; sabiorkM:29560)
- H2O (WATER; mnx:WATER), H2O, charge 0, SMILES [H]O[H]

The same reaction in each source database:
- SABIO-RK: H2O + Phe-Gly-Gly-Leu-Ala = Phe-Gly-Gly + Leu-Ala

Names: thermolysin
EC numbers: 3.4.24.27 (thermolysin)
Source identifiers: SABIO-RK 13873
MetaNetX MNXR132416
